Olfr642 (MGI:MGI:3030476)
GO-CAM causal activity model. Organism: Mus musculus.

Annotated activities:
- Or51a10 acts causally upstream of or within sensory perception of smell [sequence alignment: PMID 14611657]
- Or51a10 acts causally upstream of or within G protein-coupled receptor signaling pathway [sequence alignment: PMID 14611657]
- Or51a10 has olfactory receptor activity [sequence alignment: PMID 14611657]
Other statements:
- Or51a10 (located in membrane) [sequence alignment: PMID 14611657]